# CARNMT1
Organism: Homo sapiens
Identifier: Q8N4J0
Protein name: Protein-L-histidine N-pros-methyltransferase CARNMT1

Regulation collected from pathway and interaction resources:
Binding partners, no direction known: APP [HINT, InnateDB; PMID 21244100, 21832049]; U2AF1 [HINT, HuRI, IntAct; PMID 33961781, 32296183]

Intercellular roles and location: intracellular